Curated chemical-gene interactions, Comparative Toxicogenomics Database
Organism: Mus musculus

The compound results in increased expression of protein:
- Aqp9, Ccnd1, Pcna (PMID 37918281)

The compound results in increased expression of mRNA:
- Aqp9 (PMID 37918281)

Interactions in context:
- the compound inhibits the reaction [7,8-Dihydro-7,8-dihydroxybenzo(a)pyrene 9,10-oxide results in increased secretion of CXCL15 protein] (PMID 37579952)
- the compound inhibits the reaction [7,8-Dihydro-7,8-dihydroxybenzo(a)pyrene 9,10-oxide results in increased secretion of IL6 protein] (PMID 37579952)
- the compound inhibits the reaction [7,8-Dihydro-7,8-dihydroxybenzo(a)pyrene 9,10-oxide results in increased secretion of MMP9 protein] (PMID 37579952)
- the compound inhibits the reaction [7,8-Dihydro-7,8-dihydroxybenzo(a)pyrene 9,10-oxide results in decreased expression of TERT protein] (PMID 37579952)
- the compound inhibits the reaction [Benzo(a)pyrene results in decreased expression of TERT protein] (PMID 37579952)

Effects on cell and tissue processes:
- the compound inhibits the reaction [Benzo(a)pyrene results in increased negative regulation of telomere maintenance], in Testis, Spermatozoa (PMID 37579952)
- the compound inhibits the reaction [7,8-Dihydro-7,8-dihydroxybenzo(a)pyrene 9,10-oxide results in increased positive regulation of apoptotic process], in Testis, Spermatocytes (PMID 37579952)
- the compound inhibits the reaction [Benzo(a)pyrene results in increased positive regulation of apoptotic process], in Testis, Seminiferous Tubules (PMID 37579952)
- the compound inhibits the reaction [7,8-Dihydro-7,8-dihydroxybenzo(a)pyrene 9,10-oxide results in increased positive regulation of cell cycle G1/S phase transition], in Testis, Spermatocytes (PMID 37579952)
- the compound inhibits the reaction [Benzo(a)pyrene results in decreased sperm motility], in Testis, Spermatozoa (PMID 37579952)

Compound: cycloastragenol (MeSH C061014)
